Pathway: S-adenosyl-L-methionine biosynthesis
Organism: Xanthomonas euvesicatoria pv. vesicatoria (strain 85-10) (Xanthomonas campestris pv. vesicatoria)

Class: Amino-acid biosynthesis

Sub-pathway: S-adenosyl-L-methionine from L-methionine
Step 1 of 1: S-adenosylmethionine synthase, gene metK (XCV0865), UniProt Q3BXB7, EC 2.5.1.6
  L-methionine + ATP + H2O = S-adenosyl-L-methionine + phosphate + diphosphate [RHEA:21080]
  Cofactors: Mg(2+), K(+)
  Location: Cytoplasm
  Evidence for the pathway: by sequence model
